VPS37A (Homo sapiens): relations recorded in Comparative Toxicogenomics Database
This database curates links between chemicals and genes. Its gene-to-gene pairs are inferred by rule, often only because both genes are linked to the same chemical, so the cited papers may not show a direct effect.

VPS37A has its expression controlled by INS [PMID 28628672]; NOG [PMID 27188386].
VPS37A is affected by 17beta-estradiol [PMID 31614463]; 2,3,7,8-tetrachlorodibenzodioxine [PMID 17101203]; 2-methylcholine [PMID 21179406]; 3-isobutyl-1-methyl-7H-xanthine [PMID 28628672]; 4,4'-sulfonyldiphenol [PMID 28628672]; CGP 52608 [PMID 28238834]; N(alpha)-methyl-L-tryptophan [PMID 31054353]; benzo[a]pyrene diol epoxide I [PMID 19150397]; clorgyline [PMID 19691856]; copper(II) sulfate [PMID 19549813]; cyclosporin A [PMID 20106945]; dexamethasone [PMID 28628672]; dorsomorphin [PMID 27188386]; indometacin [PMID 28628672]; ivermectin [PMID 32959892]; leflunomide [PMID 28988120]; methyl methanesulfonate [PMID 23649840]; methylarsonous acid [PMID 23487506]; phenobarbital [PMID 19159669]; sunitinib [PMID 31533062]; trichostatin A [PMID 26272509, 27188386]; valproic acid [PMID 29154799].
VPS37A is in a complex with RORA.